PvdJ (pvdJ, PA2400); also called PA2401

Organism: Pseudomonas aeruginosa PAO1
General function: response to stimulus, metabolic process, pyoverdine biosynthetic process, pyoverdine biosynthetic process
Specific function: catalytic activity

Gene Ontology
Function: catalytic activity
Process: response to stimulus; metabolic process; pyoverdine biosynthetic process; pyoverdine biosynthetic process